adenosine 5'-O-(3-thiotriphosphate)
Rattus norvegicus, Comparative Toxicogenomics Database, MeSH C022571

Adenosine 5'-O-(3-thiotriphosphate) results in increased activity of protein:
- Trpv1 (PMID 11140687)

Interactions in context:
- Capsaicin promotes the reaction [adenosine 5'-O-(3-thiotriphosphate) results in increased activity of TRPV1 protein] (PMID 11140687)
- capsazepine inhibits the reaction [adenosine 5'-O-(3-thiotriphosphate) results in increased activity of TRPV1 protein] (PMID 11140687)
